# PhnR1 - Psychromonadaceae/Aeromonadales

Organism: Psychromonadaceae/Aeromonadales
Source: RegPrecise 3
Regulator type: Transcription factor
Genomes: Aeromonas hydrophila subsp. hydrophila ATCC 7966 (7 genes); Aeromonas salmonicida subsp. salmonicida A449 (7 genes)
Most common sites: TAACTGACCTAGTCCAGAGG, CCTCTGGACTAGGTCAGTTA, TTGCTGGAGTAGTCCAGCTT, AAGCTGGACTACTCCAGCAA, CCGCTGGAGTAGACCAGCGT, ACGCTGGTCTACTCCAGCGG

Regulated gene orthologs, most conserved first:
- phnS (2-aminoethylphosphonate ABC transporter, periplasmic binding component (TC 3.A.1.9.1)): 2 of 2 genomes (AHA_3983, ASA_4029)
- AHA_3984 (type I phosphodiesterase): 2 of 2 genomes (AHA_3984, ASA_4030)
- phnU (2-aminoethylphosphonate ABC transporter, permease protein I (TC 3.A.1.9.1)): 2 of 2 genomes (AHA_3985, ASA_4031)
- phnV (2-aminoethylphosphonate ABC transporter, permease protein II (TC 3.A.1.9.1)): 2 of 2 genomes (AHA_3986, ASA_4032)
- phnT (2-aminoethylphosphonate ABC transporter, ATP-binding protein (TC 3.A.1.9.1)): 2 of 2 genomes (AHA_3987, ASA_4033)
- COG0560 (Phosphoserine phosphatase (EC 3.1.3.3)): 2 of 2 genomes (AHA_3988, ASA_4034)

Biological process: 2-aminoethylphosphonate utilization
Effector: 2-aminoethylphosphonate
Regulator family: GntR/Others
